Caption: Hypothetical model of the early transcriptional changes in roots to NAE 18:2 and NAE 18:3. NAE 18:2 may be bound to a signaling receptor or oxidized by lipoxygenase (LOX) 1. LOX 1 introduces a hydro(per)oxy group at the 9 position in the acyl chain of NAE18:2 generating 9NAE‐H(P)OD. NAE 18:3 may be bound to a signaling receptor or be oxidized by LOX 2. LOX 2 introduces a hydro(per)oxy group at the 13 position in the acyl chain of NAE18:3 generating 13NAE‐H(P)OT. (a and b) The NAE oxylipins, 9NAE‐HOD or 13NAE‐HOT, are presumed to bind to a signaling receptor that upon activation modulates the abundance of transcripts that encode proteins involved in several plant hormone response or stress response pathways. NAE 18:3 or 13NAE‐HOT increased the abundance of PBL27, a chitin signaling component that links receptor activation to MAPK signaling specifically in roots. In addition, transcripts that encode enzymes in the ABA biosynthesis pathway or MAPKs increased in abundance. The activation of the signaling receptor and/or downstream secondary messengers increases or decreases the abundance of transcription factors and ubiquitin ligases. The change in abundance of transcription factors inhibits the expression of cell wall biosynthesis enzymes and structural components of the cell walls. In addition, ubiquitin ligases facilitate the turnover of proteins involved in primary root elongation. Ultimately, these pathways lead to a reduction in primary root elongation
Paper: Lipophilic signals lead to organ‐specific gene expression changes in Arabidopsis seedlings. Ashley E. Cannon, et al. Plant Direct. 2020 Jul;4(7):e00242. PMC7403840, F12
Pathway figure: The early transcriptional changes in roots to NAE 18:2 and NAE 18:3
